iCN718: Fatty acid biosynthesis             (nonanoic acid; c9:0)
Organism: Acinetobacter baumannii AYE
1 reaction and 8 genes.

- 3 Malonyl-[acyl-carrier protein] + 6 Nicotinamide adenine dinucleotide phosphate - reduced + Propanoyl-ACP → 3 Acyl carrier protein + 3 CO2 + 6 Nicotinamide adenine dinucleotide phosphate + Nonanoyl-ACP in the cytosol. NONACP, encoded by ABAYE_RS07935 or ABAYE_RS08850 or ABAYE_RS11380 or (ABAYE_RS14915 and ABAYE_RS16180 and ABAYE_RS14690 and ABAYE_RS12850 and ABAYE_RS08270).

Genes: ABAYE_RS07935, ABAYE_RS08850, ABAYE_RS11380, ABAYE_RS14915, ABAYE_RS16180, ABAYE_RS14690, ABAYE_RS12850, ABAYE_RS08270